Relations of Homo sapiens ZNF780A in Comparative Toxicogenomics Database, through Pathway Commons
Pathway Commons computed the links between genes from records about chemicals. Many just mean that two genes share a chemical or a treatment in the cited papers.

ZNF780A has its expression controlled by NOG [PMID 27188386].
ZNF780A is affected by 2,2',4,4'-Tetrabromodiphenyl ether [PMID 19095052]; 2-palmitoylglycerol [PMID 37199045]; Resveratrol [PMID 23557933]; acrolein [PMID 32699268, 32845096]; all-trans-retinoic acid [PMID 33167477]; alpha-pinene [PMID 32699268]; cadmium atom [PMID 35301059]; cyclosporin A [PMID 25562108]; dorsomorphin [PMID 27188386]; methylmercury chloride [PMID 28001369]; ozone [PMID 32699268, 32845096]; phenylmercury acetate [PMID 27188386]; propanal [PMID 26079696]; silicon dioxide [PMID 34973136]; sunitinib [PMID 31533062]; urethane [PMID 28818685]; volatile organic compound [PMID 32699268].